LBP: innate immunity interactions
Curated in InnateDB. Organism: Homo sapiens.

- Complex of 103 interactors (physical association). anti bait coimmunoprecipitation, peripheral blood, PMID 22278372
- LBP interacts with CD14 (physical association). biochemical, PMID 2402637; surface plasmon resonance, PMID 12417309
- LBP interacts with PRDX4 (physical association). pull down, epithelial cell, embryonic kidney cell line, PMID 21988832; coimmunoprecipitation, epithelial cell, embryonic kidney cell line, PMID 21988832